butyrolactone II + dimethylallyl diphosphate = butyrolactone I + diphosphate
Rhea reaction RHEA:72903

Left side:
- butyrolactone II: CHEBI:191395; formula C19H16O7, charge 0; SMILES COC(=O)[C@@]1(Cc2ccc(O)cc2)OC(=O)C(O)=C1c1ccc(O)cc1
- dimethylallyl diphosphate [prenyl diphosphate(3−)]: CHEBI:57623; formula C5H9O7P2, charge -3; SMILES CC(C)=CCOP(=O)([O-])OP(=O)([O-])[O-]
Right side:
- butyrolactone I: CHEBI:191397; formula C24H24O7, charge 0; SMILES COC(=O)[C@@]1(Cc2ccc(O)c(CC=C(C)C)c2)OC(=O)C(O)=C1c1ccc(O)cc1
- diphosphate [diphosphate(3−)]: CHEBI:33019; formula HO7P2, charge -3; SMILES O=P([O-])([O-])OP(=O)([O-])O
Reaction SMILES (left to right): COC(=O)[C@@]1(CC2=CC=C(O)C=C2)OC(=O)C(O)=C1C1=CC=C(O)C=C1.CC(C)=CCOP(=O)([O-])OP(=O)([O-])[O-]>>COC(=O)[C@@]1(CC2=CC=C(O)C(CC=C(C)C)=C2)OC(=O)C(O)=C1C1=CC=C(O)C=C1.O=P([O-])([O-])OP(=O)([O-])O
Status: approved, chemically balanced.

Enzymes curated in Swiss-Prot (1 proteins, 1 organisms):
- Aspergillus terreus (strain NIH 2624 / FGSC A1156): abpB, Trans-prenyltransferase abpB (Q0CX54; physiological direction left-to-right; experimental; PMID:28791090)

Literature: PMID:28791090
